Reaction: NADH + H(+) + (R)-(+)-citronellal = (-)-menthol + NAD(+)
Mass and charge balanced.

The same reaction in each source database:
- ModelSEED: NAD + L-Menthol = NADH + H+ + (R)-(+)-Citronellal

Names: alcohol dehydrogenase [NAD(P)+]; ALCOHOL-DEHYDROGENASE-NADP+-RXN.c.metaexp.--MENTHOL_CPD-12885_NAD_NADH; alcohol dehydrogenase [NAD(P)]; alcohol:NAD(P)+ oxidoreductase; aldehyde reductase (NADPH/NADH); retinal reductase; alcohol dehydrogenase [NAD(P)(+)]
EC numbers: 1.1.1.71 (alcohol dehydrogenase [NAD(P)(+)])
Source identifiers: ModelSEED rxn35702
MetaNetX MNXR181040
